Curated chemical-gene interactions, Comparative Toxicogenomics Database (part 10 of 27)
Organism: Mus musculus

- [the compound deficiency co-treated with Choline deficiency co-treated with Folic Acid deficiency] results in decreased methylation of GLIS1 gene (PMID 20938992)
- [the compound deficiency co-treated with Choline deficiency co-treated with Folic Acid deficiency] results in increased expression of GLIS2 mRNA (PMID 20938992)
- [the compound deficiency co-treated with Choline deficiency co-treated with Folic Acid deficiency] results in increased expression of GLS mRNA (PMID 20938992)
- [the compound deficiency co-treated with Choline deficiency co-treated with Folic Acid deficiency] results in decreased methylation of GLT8D1 gene (PMID 20938992)
- [the compound deficiency co-treated with Choline deficiency co-treated with Folic Acid deficiency] results in increased expression of GLTP mRNA (PMID 20938992)
- [the compound deficiency co-treated with Choline deficiency co-treated with Folic Acid deficiency] results in decreased methylation of GLUL gene (PMID 20938992)
- [the compound deficiency co-treated with Choline deficiency co-treated with Folic Acid deficiency] results in decreased methylation of GM2A gene (PMID 20938992)
- [the compound co-treated with Choline co-treated with Folic Acid co-treated with Betaine co-treated with Vitamin B 12 co-treated with Zinc co-treated with Phenobarbital] results in increased expression of GNA14 mRNA (PMID 33549593)
- [the compound deficiency co-treated with Choline deficiency co-treated with Folic Acid deficiency] results in increased methylation of GNA14 gene (PMID 20938992)
- [the compound deficiency co-treated with Choline deficiency co-treated with Folic Acid deficiency] results in decreased methylation of GNB2 gene (PMID 20938992)
- [the compound deficiency co-treated with Choline deficiency co-treated with Folic Acid deficiency] results in decreased expression of GNE mRNA (PMID 20938992)
- [the compound deficiency co-treated with Choline deficiency co-treated with Folic Acid deficiency] results in increased expression of GNG2 mRNA (PMID 20938992)
- [the compound deficiency co-treated with Choline deficiency co-treated with Folic Acid deficiency] results in decreased methylation of GNG7 gene (PMID 20938992)
- [the compound deficiency co-treated with Choline deficiency co-treated with Folic Acid deficiency] results in increased expression of GNGT2 mRNA (PMID 20938992)
- [the compound deficiency co-treated with Choline deficiency co-treated with Folic Acid deficiency] results in increased expression of GOLM1 mRNA (PMID 20938992)
- [the compound deficiency co-treated with Choline deficiency co-treated with Folic Acid deficiency] results in decreased methylation of GOLPH3 gene (PMID 20938992)
- [the compound deficiency co-treated with Choline deficiency co-treated with Folic Acid deficiency] results in increased expression of GOLT1B mRNA (PMID 20938992)
- [the compound deficiency co-treated with Choline deficiency co-treated with Folic Acid deficiency] results in decreased expression of GORASP1 mRNA (PMID 20938992)
- [the compound deficiency co-treated with Choline deficiency co-treated with Folic Acid deficiency] results in increased methylation of GPAM gene (PMID 20938992)
- [the compound deficiency co-treated with Choline deficiency co-treated with Folic Acid deficiency] results in decreased methylation of GPATCH3 gene (PMID 20938992)
- [the compound deficiency co-treated with Choline deficiency co-treated with Folic Acid deficiency] results in decreased methylation of GPBP1L1 gene (PMID 20938992)
- [Choline deficiency co-treated with Folic Acid deficiency co-treated with the compound deficiency] results in increased expression of GPC1 mRNA (PMID 29127188)
- [the compound deficiency co-treated with Choline deficiency co-treated with Folic Acid deficiency] results in increased expression of GPC1 mRNA (PMID 20938992)
- [the compound co-treated with Choline co-treated with Folic Acid co-treated with Betaine co-treated with Vitamin B 12 co-treated with Zinc] results in decreased expression of GPCPD1 mRNA (PMID 33549593)
- [the compound deficiency co-treated with Choline deficiency co-treated with Folic Acid deficiency] results in increased expression of GPM6B mRNA (PMID 20938992)
- [the compound deficiency co-treated with Choline deficiency co-treated with Folic Acid deficiency] results in increased expression of GPNMB mRNA (PMID 20938992)
- [the compound deficiency co-treated with Choline deficiency co-treated with Folic Acid deficiency] results in increased expression of GPR137B mRNA (PMID 20938992)
- [the compound deficiency co-treated with Choline deficiency co-treated with Folic Acid deficiency] results in increased methylation of GPR155 gene (PMID 20938992)
- [the compound deficiency co-treated with Choline deficiency co-treated with Folic Acid deficiency] results in increased expression of GPR160 mRNA (PMID 20938992)
- [the compound deficiency co-treated with Choline deficiency co-treated with Folic Acid deficiency] results in increased expression of GPR176 mRNA (PMID 20938992)
- [the compound deficiency co-treated with Choline deficiency co-treated with Folic Acid deficiency] results in decreased methylation of GPR180 gene (PMID 20938992)
- [the compound deficiency co-treated with Choline deficiency co-treated with Folic Acid deficiency] results in decreased methylation of GPR50 gene (PMID 20938992)
- [the compound deficiency co-treated with Choline deficiency co-treated with Folic Acid deficiency] results in decreased methylation of GPR6 gene (PMID 20938992)
- [the compound deficiency co-treated with Choline deficiency co-treated with Folic Acid deficiency] results in increased expression of GPR65 mRNA (PMID 20938992)
- [the compound deficiency co-treated with Choline deficiency co-treated with Folic Acid deficiency] results in increased expression of GPR84 mRNA (PMID 20938992)
- [the compound deficiency co-treated with Choline deficiency co-treated with Folic Acid deficiency] results in increased expression of GPSM3 mRNA (PMID 20938992)
- alisol A 24-acetate inhibits the reaction [[the compound deficiency co-treated with Choline deficiency] results in increased expression of GPT protein] (PMID 27773935)
- Atorvastatin inhibits the reaction [[the compound deficiency co-treated with Choline deficiency] results in increased expression of GPT protein] (PMID 37023836)
- caryophyllene inhibits the reaction [[the compound deficiency co-treated with Choline deficiency] results in increased activity of GPT protein] (PMID 29097836)
- Chenodeoxycholic Acid inhibits the reaction [[the compound deficiency co-treated with Choline deficiency] results in increased expression of GPT protein] (PMID 27773935)
- Chloroquine inhibits the reaction [Resveratrol inhibits the reaction [[Choline deficiency co-treated with the compound deficiency] results in increased activity of GPT protein]] (PMID 26498332)
- Chloroquine promotes the reaction [[Choline deficiency co-treated with the compound deficiency] results in increased activity of GPT protein] (PMID 26498332)
- [Choline deficiency co-treated with the compound deficiency] results in increased activity of GPT protein (PMID 26498332)
- [Choline deficiency co-treated with the compound deficiency] results in increased expression of GPT protein (PMID 24217942)
- Emodin inhibits the reaction [[the compound deficiency co-treated with Choline deficiency] results in increased expression of GPT protein] (PMID 37023836)
- fuzheng huayu inhibits the reaction [[the compound deficiency co-treated with Choline deficiency] results in increased expression of GPT protein] (PMID 38042390)
- LEP gene mutant form affects the reaction [[the compound deficiency co-treated with Choline deficiency] results in increased activity of GPT protein] (PMID 24384915)
- LEPR gene mutant form affects the reaction [[the compound deficiency co-treated with Choline deficiency] results in increased activity of GPT protein] (PMID 24384915)
- [the compound deficiency co-treated with Choline deficiency co-treated with Dietary Fats] results in increased expression of GPT protein (PMID 31678261)
- [the compound deficiency co-treated with Choline deficiency co-treated with Folic Acid deficiency] results in increased methylation of GPT gene (PMID 20938992)
- [the compound deficiency co-treated with Choline deficiency] results in increased activity of GPT protein (PMID 24384915, 29097836)
- [the compound deficiency co-treated with Choline deficiency] results in increased expression of GPT protein (PMID 27773935, 27984176, 37023836)
- NLRP3 protein affects the reaction [[the compound deficiency co-treated with Choline deficiency] results in increased expression of GPT protein] (PMID 39500482)
- olaparib inhibits the reaction [[the compound deficiency co-treated with Choline deficiency] results in increased expression of GPT protein] (PMID 27984176)
- Resveratrol inhibits the reaction [[Choline deficiency co-treated with the compound deficiency] results in increased activity of GPT protein] (PMID 26498332)
- rhein inhibits the reaction [[the compound deficiency co-treated with Choline deficiency] results in increased expression of GPT protein] (PMID 37023836)
- Smoke affects the reaction [[the compound deficiency co-treated with Choline deficiency co-treated with Dietary Fats] results in increased expression of GPT protein] (PMID 31678261)
- Ursolic Acid inhibits the reaction [[the compound deficiency co-treated with Choline deficiency] results in increased expression of GPT protein] (PMID 39500482)
- caryophyllene inhibits the reaction [[the compound deficiency co-treated with Choline deficiency] results in decreased expression of GPX1 mRNA] (PMID 29097836)
- [the compound deficiency co-treated with Choline deficiency] results in decreased expression of GPX1 mRNA (PMID 29097836)
- [the compound deficiency co-treated with Choline deficiency co-treated with Folic Acid deficiency] results in increased expression of GPX2 mRNA (PMID 20938992)
- [the compound deficiency co-treated with Choline deficiency co-treated with Folic Acid deficiency] results in decreased methylation of and results in increased expression of GPX3 (PMID 20938992)
- [the compound deficiency co-treated with Choline deficiency co-treated with Folic Acid deficiency] results in decreased methylation of GPX3 gene (PMID 20938992)
- [the compound deficiency co-treated with Choline deficiency co-treated with Folic Acid deficiency] results in increased expression of GPX3 mRNA (PMID 20938992)
- [the compound deficiency co-treated with Choline deficiency co-treated with Folic Acid deficiency] results in increased methylation of GPX4 gene (PMID 20938992)
- [the compound deficiency co-treated with Choline deficiency co-treated with Folic Acid deficiency] results in increased expression of GPX6 mRNA (PMID 20938992)
- [the compound deficiency co-treated with Choline deficiency co-treated with Folic Acid deficiency] results in increased expression of GRAMD1B mRNA (PMID 20938992)
- [the compound deficiency co-treated with Choline deficiency co-treated with Folic Acid deficiency] results in decreased methylation of and results in increased expression of GRB10 (PMID 20938992)
- [the compound deficiency co-treated with Choline deficiency co-treated with Folic Acid deficiency] results in decreased methylation of GRB10 gene (PMID 20938992)
- [the compound deficiency co-treated with Choline deficiency co-treated with Folic Acid deficiency] results in increased expression of GRB10 mRNA (PMID 20938992)
- [the compound deficiency co-treated with Choline deficiency co-treated with Folic Acid deficiency] results in increased expression of GRHL1 mRNA (PMID 20938992)
- [the compound deficiency co-treated with Choline deficiency co-treated with Folic Acid deficiency] results in increased expression of GRIA3 mRNA (PMID 20938992)
- [the compound deficiency co-treated with Choline deficiency co-treated with Folic Acid deficiency] results in decreased expression of GRID1 mRNA (PMID 20938992)
- [the compound deficiency co-treated with Choline deficiency co-treated with Folic Acid deficiency] results in increased methylation of GRID2IP gene (PMID 20938992)
- [the compound deficiency co-treated with Choline deficiency co-treated with Folic Acid deficiency] results in decreased methylation of GRIK3 gene (PMID 20938992)
- [the compound deficiency co-treated with Choline deficiency co-treated with Folic Acid deficiency] results in increased methylation of GRIK4 gene (PMID 20938992)
- [the compound deficiency co-treated with Choline deficiency co-treated with Folic Acid deficiency] results in decreased methylation of GRIK5 gene (PMID 20938992)
- [the compound deficiency co-treated with Choline deficiency co-treated with Folic Acid deficiency] results in increased methylation of GRIN1 gene (PMID 20938992)
- [the compound deficiency co-treated with Choline deficiency co-treated with Folic Acid deficiency] results in increased methylation of GRIN2C gene (PMID 20938992)
- [the compound deficiency co-treated with Choline deficiency co-treated with Folic Acid deficiency] results in decreased methylation of GRIN3A gene (PMID 20938992)
- [the compound deficiency co-treated with Choline deficiency co-treated with Folic Acid deficiency] results in increased methylation of GRIP1 gene (PMID 20938992)
- [the compound deficiency co-treated with Choline deficiency co-treated with Folic Acid deficiency] results in decreased expression of GRIPAP1 mRNA (PMID 20938992)
- [the compound deficiency co-treated with Choline deficiency co-treated with Folic Acid deficiency] results in increased expression of GRK5 mRNA (PMID 20938992)
- [the compound deficiency co-treated with Choline deficiency co-treated with Folic Acid deficiency] results in increased methylation of GRK6 gene (PMID 20938992)
- [the compound deficiency co-treated with Choline deficiency co-treated with Folic Acid deficiency] results in increased methylation of GRM4 gene (PMID 20938992)
- [the compound deficiency co-treated with Choline deficiency co-treated with Folic Acid deficiency] results in decreased methylation of GRTP1 gene (PMID 20938992)
- [the compound deficiency co-treated with Choline deficiency co-treated with Folic Acid deficiency] results in increased expression of GSDME mRNA (PMID 20938992)
- [the compound deficiency co-treated with Choline deficiency co-treated with Folic Acid deficiency] results in increased methylation of GSE1 gene (PMID 20938992)
- [the compound deficiency co-treated with Choline deficiency co-treated with Folic Acid deficiency] results in decreased methylation of GSK3B gene (PMID 20938992)
- [the compound deficiency co-treated with Choline deficiency co-treated with Folic Acid deficiency] results in increased expression of GSPT2 mRNA (PMID 20938992)
- [the compound deficiency co-treated with Choline deficiency] results in decreased expression of GSR mRNA (PMID 29097836)
- [the compound deficiency co-treated with Choline deficiency co-treated with Folic Acid deficiency] results in decreased expression of GSTA4 mRNA (PMID 20938992)
- [the compound co-treated with Choline co-treated with Folic Acid co-treated with Betaine co-treated with Vitamin B 12 co-treated with Zinc co-treated with Phenobarbital] results in increased expression of GSTA5 mRNA (PMID 33549593)
- [the compound co-treated with Choline co-treated with Folic Acid co-treated with Betaine co-treated with Vitamin B 12 co-treated with Zinc] results in increased expression of GSTA5 mRNA (PMID 33549593)
- [the compound co-treated with Choline co-treated with Folic Acid co-treated with Betaine co-treated with Vitamin B 12 co-treated with Zinc co-treated with Phenobarbital] results in increased expression of GSTM3 mRNA (PMID 33549593)
- [the compound deficiency co-treated with Choline deficiency co-treated with Folic Acid deficiency] results in increased methylation of GSTM5 gene (PMID 20938992)
- [the compound deficiency co-treated with Choline deficiency co-treated with Folic Acid deficiency] results in decreased methylation of GTF2H5 gene (PMID 20938992)
- [the compound deficiency co-treated with Choline deficiency co-treated with Folic Acid deficiency] results in increased methylation of GTF3C2 gene (PMID 20938992)
- [the compound deficiency co-treated with Choline deficiency co-treated with Folic Acid deficiency] results in increased methylation of and results in decreased expression of GTPBP1 (PMID 20938992)
- [the compound deficiency co-treated with Choline deficiency co-treated with Folic Acid deficiency] results in increased methylation of GTPBP1 gene (PMID 20938992)
- [the compound deficiency co-treated with Choline deficiency co-treated with Folic Acid deficiency] results in decreased methylation of and results in increased expression of GTPBP3 (PMID 20938992)
- [the compound deficiency co-treated with Choline deficiency co-treated with Folic Acid deficiency] results in decreased methylation of GTPBP3 gene (PMID 20938992)
- [the compound deficiency co-treated with Choline deficiency co-treated with Folic Acid deficiency] results in increased expression of GUCA2B mRNA (PMID 20938992)
- [the compound deficiency co-treated with Choline deficiency co-treated with Folic Acid deficiency] results in increased expression of GUSB mRNA (PMID 20938992)
- [the compound deficiency co-treated with Choline deficiency co-treated with Folic Acid deficiency] results in decreased methylation of GXYLT1 gene (PMID 20938992)
- [the compound deficiency co-treated with Choline deficiency co-treated with Folic Acid deficiency] results in increased expression of GYG1 mRNA (PMID 20938992)
- [the compound deficiency co-treated with Choline deficiency co-treated with Folic Acid deficiency] results in decreased methylation of GYPC gene (PMID 20938992)
- [the compound deficiency co-treated with Choline deficiency co-treated with Folic Acid deficiency] results in decreased expression of GZF1 mRNA (PMID 20938992)
- [the compound deficiency co-treated with Choline deficiency co-treated with Folic Acid deficiency] results in increased expression of H19 mRNA (PMID 20938992)
- [the compound deficiency co-treated with Choline deficiency co-treated with Folic Acid deficiency] results in decreased methylation of and results in increased expression of H1F3 (PMID 20938992)
- [the compound deficiency co-treated with Choline deficiency co-treated with Folic Acid deficiency] results in decreased methylation of H1F3 gene (PMID 20938992)
- [the compound deficiency co-treated with Choline deficiency co-treated with Folic Acid deficiency] results in increased expression of H1F3 mRNA (PMID 20938992)
- [the compound deficiency co-treated with Choline deficiency co-treated with Folic Acid deficiency] results in increased methylation of H2-AB1 gene (PMID 20938992)
- [the compound deficiency co-treated with Choline deficiency co-treated with Folic Acid deficiency] results in increased expression of H2AC10 mRNA (PMID 20938992)
- [the compound deficiency co-treated with Choline deficiency co-treated with Folic Acid deficiency] results in increased phosphorylation of H2AX protein (PMID 20548288)
- [the compound deficiency co-treated with Choline deficiency co-treated with Folic Acid deficiency] results in increased expression of H2-M3 mRNA (PMID 20938992)
- [the compound deficiency co-treated with Choline deficiency co-treated with Folic Acid deficiency] results in increased methylation of H2-Q2 gene (PMID 20938992)
- [the compound deficiency co-treated with Choline deficiency co-treated with Folic Acid deficiency] results in increased expression of H4C9 mRNA (PMID 20938992)
- [the compound deficiency co-treated with Choline deficiency co-treated with Folic Acid deficiency] results in decreased expression of HABP4 mRNA (PMID 20938992)
- [the compound deficiency co-treated with Choline deficiency co-treated with Folic Acid deficiency] results in increased expression of HACD2 mRNA (PMID 20938992)
- [the compound deficiency co-treated with Choline deficiency co-treated with Folic Acid deficiency] results in increased expression of HACD4 mRNA (PMID 20938992)
- [the compound deficiency co-treated with Choline deficiency co-treated with Folic Acid deficiency] results in increased methylation of HAP1 gene (PMID 20938992)
- [the compound deficiency co-treated with Choline deficiency co-treated with Folic Acid deficiency] results in decreased methylation of HAPLN2 gene (PMID 20938992)
- [the compound deficiency co-treated with Choline deficiency co-treated with Folic Acid deficiency] results in decreased methylation of and results in increased expression of HAPLN4 (PMID 20938992)
- [the compound deficiency co-treated with Choline deficiency co-treated with Folic Acid deficiency] results in decreased methylation of HAPLN4 gene (PMID 20938992)
- [the compound deficiency co-treated with Choline deficiency co-treated with Folic Acid deficiency] results in increased expression of HAPLN4 mRNA (PMID 20938992)
- [the compound deficiency co-treated with Choline deficiency co-treated with Folic Acid deficiency] results in increased methylation of HARBI1 gene (PMID 20938992)
- [the compound deficiency co-treated with Choline deficiency co-treated with Folic Acid deficiency] results in increased expression of HAVCR2 mRNA (PMID 20938992)
- [the compound deficiency co-treated with Choline deficiency co-treated with Folic Acid deficiency] results in increased expression of HBEGF mRNA (PMID 20938992)
- [the compound deficiency co-treated with Choline deficiency co-treated with Folic Acid deficiency] results in increased expression of HBP1 mRNA (PMID 20938992)
- [the compound deficiency co-treated with Choline deficiency] results in increased expression of HBP1 mRNA (PMID 22915297)
- Quercetin inhibits the reaction [[the compound deficiency co-treated with Choline deficiency] results in increased expression of HBP1 mRNA] (PMID 22915297)
- [the compound deficiency co-treated with Choline deficiency co-treated with Folic Acid deficiency] results in increased methylation of HCFC1 gene (PMID 20938992)
- [the compound deficiency co-treated with Choline deficiency co-treated with Folic Acid deficiency] results in increased methylation of HCN4 gene (PMID 20938992)
- [the compound deficiency co-treated with Choline deficiency co-treated with Folic Acid deficiency] results in increased methylation of HCRTR1 gene (PMID 20938992)
- [the compound deficiency co-treated with Choline deficiency co-treated with Folic Acid deficiency] results in increased expression of HCST mRNA (PMID 20938992)
- [the compound deficiency co-treated with Choline deficiency co-treated with Folic Acid deficiency] results in decreased methylation of HDAC1 gene (PMID 20938992)
- [the compound deficiency co-treated with Choline deficiency co-treated with Folic Acid deficiency] results in decreased methylation of HDAC2 gene (PMID 20938992)
- [the compound deficiency co-treated with Choline deficiency co-treated with Folic Acid deficiency] results in decreased expression of HECTD2 mRNA (PMID 20938992)
- [the compound deficiency co-treated with Choline deficiency co-treated with Folic Acid deficiency] results in decreased methylation of HECTD2 gene (PMID 20938992)
- [the compound deficiency co-treated with Choline deficiency co-treated with Folic Acid deficiency] results in increased methylation of HELB gene (PMID 20938992)
- [the compound deficiency co-treated with Choline deficiency co-treated with Folic Acid deficiency] results in increased methylation of HELQ gene (PMID 20938992)
- [the compound deficiency co-treated with Choline deficiency co-treated with Folic Acid deficiency] results in increased expression of HES1 mRNA (PMID 20938992)
- [the compound deficiency co-treated with Choline deficiency co-treated with Folic Acid deficiency] results in increased expression of HEXB mRNA (PMID 20938992)
- [the compound deficiency co-treated with Choline deficiency co-treated with Folic Acid deficiency] results in increased methylation of HEXIM2 gene (PMID 20938992)
- [the compound deficiency co-treated with Choline deficiency co-treated with Folic Acid deficiency] results in increased methylation of HEY1 gene (PMID 20938992)
- [the compound deficiency co-treated with Choline deficiency co-treated with Folic Acid deficiency] results in decreased methylation of HEY2 gene (PMID 20938992)
- [the compound deficiency co-treated with Choline deficiency co-treated with Folic Acid deficiency] results in increased expression of HEYL mRNA (PMID 20938992)
- [the compound deficiency co-treated with Choline deficiency co-treated with Folic Acid deficiency] results in increased expression of HGF mRNA (PMID 20938992)
- [the compound deficiency co-treated with Choline deficiency co-treated with Folic Acid deficiency] results in decreased methylation of HHAT gene (PMID 20938992)
- [the compound deficiency co-treated with Choline deficiency co-treated with Folic Acid deficiency] results in decreased methylation of HHATL gene (PMID 20938992)
- [the compound deficiency co-treated with Choline deficiency co-treated with Folic Acid deficiency] results in increased methylation of HHEX gene (PMID 20938992)
- [the compound deficiency co-treated with Choline deficiency co-treated with Folic Acid deficiency] results in increased methylation of HHIP gene (PMID 20938992)
- [the compound deficiency co-treated with Choline deficiency co-treated with Folic Acid deficiency] results in increased methylation of HIF1A gene (PMID 20938992)
- [the compound deficiency co-treated with Choline deficiency co-treated with Folic Acid deficiency] results in decreased methylation of HIF1AN gene (PMID 20938992)
- [the compound deficiency co-treated with Choline deficiency co-treated with Folic Acid deficiency] results in decreased methylation of HIF3A gene (PMID 20938992)
- [the compound deficiency co-treated with Choline deficiency co-treated with Folic Acid deficiency] results in decreased methylation of HINFP gene (PMID 20938992)
- [the compound deficiency co-treated with Choline deficiency co-treated with Folic Acid deficiency] results in decreased methylation of HINT3 gene (PMID 20938992)
- [the compound deficiency co-treated with Choline deficiency co-treated with Folic Acid deficiency] results in decreased expression of HIP1R mRNA (PMID 20938992)
- [the compound deficiency co-treated with Choline deficiency co-treated with Folic Acid deficiency] results in increased methylation of HIP1R gene (PMID 20938992)
- [the compound deficiency co-treated with Choline deficiency co-treated with Folic Acid deficiency] results in decreased methylation of and results in increased expression of HIPK2 (PMID 20938992)
- [the compound deficiency co-treated with Choline deficiency co-treated with Folic Acid deficiency] results in decreased methylation of HIPK2 gene (PMID 20938992)
- [the compound deficiency co-treated with Choline deficiency co-treated with Folic Acid deficiency] results in increased expression of HIPK2 mRNA (PMID 20938992)
- [the compound deficiency co-treated with Choline deficiency co-treated with Folic Acid deficiency] results in increased methylation of HK1 gene (PMID 20938992)
- [the compound deficiency co-treated with Choline deficiency co-treated with Folic Acid deficiency] results in increased expression of HK2 mRNA (PMID 20938992)
- [the compound deficiency co-treated with Choline deficiency co-treated with Folic Acid deficiency] results in increased methylation of HK2 gene (PMID 20938992)
- [the compound deficiency co-treated with Choline deficiency co-treated with Folic Acid deficiency] results in increased expression of HKDC1 mRNA (PMID 20938992)
- [the compound deficiency co-treated with Choline deficiency co-treated with Folic Acid deficiency] results in decreased expression of HLCS mRNA (PMID 20938992)
- [the compound deficiency co-treated with Choline deficiency co-treated with Folic Acid deficiency] results in decreased methylation of HLF gene (PMID 20938992)
- [the compound deficiency co-treated with Choline deficiency co-treated with Folic Acid deficiency] results in increased methylation of HLX gene (PMID 20938992)
- [the compound deficiency co-treated with Choline deficiency co-treated with Folic Acid deficiency] results in decreased methylation of HMCN1 gene (PMID 20938992)
- [the compound deficiency co-treated with Choline deficiency co-treated with Folic Acid deficiency] results in increased methylation of HMCN2 gene (PMID 20938992)
- [the compound deficiency co-treated with Choline deficiency co-treated with Folic Acid deficiency] results in increased methylation of HMGA2 gene (PMID 20938992)
- [the compound deficiency co-treated with Choline deficiency co-treated with Folic Acid deficiency] results in increased expression of HMGA2-PS1 mRNA (PMID 20938992)
- [the compound deficiency co-treated with Choline deficiency co-treated with Dietary Fats] promotes the reaction [cyanoginosin LR results in increased expression of HMGB1 protein] (PMID 34416350)
- NLRP3 protein affects the reaction [[the compound deficiency co-treated with Choline deficiency co-treated with Dietary Fats] promotes the reaction [cyanoginosin LR results in increased expression of HMGB1 protein]] (PMID 34416350)

Compound: Methionine (MeSH D008715)
